MIR6503 (Homo sapiens): relations recorded in Comparative Toxicogenomics Database

MIR6503 is affected by chenodeoxycholic acid [PMID 27174168].